LPS lipid A biosynthesis in Citrifermentans bemidjiense (strain ATCC BAA-1014 / DSM 16622 / JCM 12645 / Bem) (Geobacter bemidjiensis)

Class: Bacterial outer membrane biogenesis

Member: UDP-3-O-acylglucosamine N-acyltransferase, gene lpxD (Gbem_0841), UniProt B5EEW8, EC 2.3.1.191
  a UDP-3-O-[(3R)-3-hydroxyacyl]-alpha-D-glucosamine + a (3R)-hydroxyacyl-[ACP] = a UDP-2-N,3-O-bis[(3R)-3-hydroxyacyl]-alpha-D-glucosamine + holo-[ACP] + H(+) [RHEA:53836]
  Function: Catalyzes the N-acylation of UDP-3-O-acylglucosamine using 3-hydroxyacyl-ACP as the acyl donor. Is involved in the biosynthesis of lipid A, a phosphorylated glycolipid that anchors the lipopolysaccharide to the outer membrane of the cell.
  Evidence for the pathway: by sequence model
